Pathway: L-rhamnose metabolism
Organism: Shigella sonnei (strain Ss046)

Class: Carbohydrate metabolism

Member: L-rhamnose mutarotase, gene rhaM (SSON_4071), UniProt Q3YV75, EC 5.1.3.32
  alpha-L-rhamnose = beta-L-rhamnose [RHEA:25584]
  Location: Cytoplasm
  Function: Involved in the anomeric conversion of L-rhamnose.
  Evidence for the pathway: by sequence model
